MNXR134216: reaction in the MetaNetX namespace

Reaction: UDP-N-acetyl-alpha-D-glucosamine = a glycoprotein
Not balanced or not checked.
Compounds:
- UDP-N-acetyl-alpha-D-glucosamine (MNXM1104529; chebi:57705), C17H25N3O17P2, charge -2, SMILES CC(=O)N[C@H]1[C@@H](OP(=O)([O-])OP(=O)([O-])OC[C@H]2O[C@@H](N3C=CC(=O)NC3=O)[C@H](O)[C@@H]2O)O[C@H](CO)[C@@H](O)[C@@H]1O
- a glycoprotein (MNXM39799; metacycM:Glycoproteins), C28H47N5O18, charge 0, SMILES CC(O)=N[C@H]1[C@H](O[C@H]2[C@H](O)[C@@H](N=C(C)O)C(N=C(O)C[C@H](N=C(C)O)C(=N)O)O[C@@H]2CO)O[C@H](CO)[C@@H](O[C@@H]2O[C@H](CO)[C@@H](O)[C@H](O)[C@@H]2O)[C@@H]1O

The same reaction in each source database:
- ModelSEED rxn00296: UDP-N-acetylglucosamine = Glycoprotein
